Ligand: mosunetuzumab
Type: antibody, approved drug

Targets:
1. CD20 (membrane-spanning 4-domains, subfamily A, member 1) [MS4A1] (antibody, binding; human; PMID 25972002)
2. CD3e [CD3E] (antibody, agonist; human; PMID 25972002)